Regulator: G6PC3
Type: protein
Organism: Homo sapiens
Identifier: Q9BUM1
Protein name: Glucose-6-phosphatase 3

Targets:
- G6PC3 up-regulates the quantity of α-D-glucose (small molecule) by chemical modification. PMID 12093795
- G6PC3 down-regulates the quantity of alpha-D-glucose 6-phosphate(2-) (small molecule) by chemical modification. PMID 12093795